NARS2 (asparaginyl-tRNA synthetase 2, mitochondrial (putative))
Signalling relations curated in SPIKE. Organism: Homo sapiens.

Upstream: MYC activates (+) NARS2 by transcription regulation. MYC putative target genes [Zeller 2006, PMID 17093053]